# FMN regulon

Organism: Deinococcus radiodurans R1
Source: RegPrecise 3
Regulator type: RNA regulatory element
Size: 4 genes in 1 operons
Method: comparative genomics reconstruction; positions are relative to the first gene's start codon

Regulated operons:
Operon ribD-ribE-ribBA-ribH
  Element: ACCTCTTTCGGGGCG... at -184 (score 78.3)
  ribD (DR0153): Diaminohydroxyphosphoribosylaminopyrimidine deaminase (EC 3.5.4.26) / 5-amino-6-(5-phosphoribosylamino)uracil reductase (EC 1.1.1.193)
  ribE (DR0154): Riboflavin synthase alpha chain (EC 2.5.1.9)
  ribBA (DR0155): 3,4-dihydroxy-2-butanone 4-phosphate synthase / GTP cyclohydrolase II (EC 3.5.4.25)
  ribH (DR0156): 6,7-dimethyl-8-ribityllumazine synthase (EC 2.5.1.9)

Biological process: Riboflavin biosynthesis
Effector: Flavin mononucleotide
Regulator family: RF00050
Regulog: FMN - Deinococcus-Thermus
